Curated chemical-gene interactions, Comparative Toxicogenomics Database
Organism: Bos taurus

The compound analog binds to protein:
- RNASE1 (PMID 23384038)

Compound: N-phenylmaleimide (MeSH C028525)
